Kindlin-1 Regulates Epidermal Growth Factor Receptor Signaling.
Source: Biofactoid, through Pathway Commons. Organism: Homo sapiens.
These relations were computed from reaction records, so a cited paper may support only one of the underlying steps.

Binary relations derived from the pathway's reactions:
- EGFR interacts with FERMT1.

Genes (2): EGFR, FERMT1